# Cathine (INN)
KEGG drug D07627
Also called: (+)-Norpseudoephedrine

[Properties]
- Formula: C9H13NO
- Exact mass: 151.0997
- Mol weight: 151.21

[Efficacy]
- Appetite suppressant

[Class]
- Gastrointestinal agent
- DG01705  Anoretic
- DG01704  Phenethylamine anorexic

[Classification]
- Anatomical Therapeutic Chemical (ATC) classification > A ALIMENTARY TRACT AND METABOLISM > A08 ANTIOBESITY PREPARATIONS, EXCL. DIET PRODUCTS > A08A ANTIOBESITY PREPARATIONS, EXCL. DIET PRODUCTS > A08AA Centrally acting antiobesity products > A08AA07 Cathine
- Drug groups > Gastrointestinal agent > DG01705  Anoretic > DG01704  Phenethylamine anorexic > DG00106  Cathine
- Narcotics and psychotropics in Japan [br08308.html] > Psychotropics by Cabinet order Article 3 (78 substances)

[Comment]
- Same as: C08300
- ATC code: A08AA07
- Chemical structure group: DG00106

[Cross-references]
- CAS: 492-39-7
- PubChem: 51091935
- LigandBox: D07627
- NIKKAJI: J9.386F
